Organism: Homo sapiens
Source: OmniPath, functional category of intercellular communication

Members (219):
- ABI3BP, ACAN, ADGRA1, ADGRA2, ADGRA3, ADGRB1, ADGRB2, ADGRB3, ADGRD1, ADGRD2, ADGRE1, ADGRE2, ADGRE3, ADGRE4P, ADGRE5, ADGRF1, ADGRF2P, ADGRF3, ADGRF4, ADGRF5, ADGRG1, ADGRG2, ADGRG3, ADGRG4, ADGRG5, ADGRG6, ADGRG7, ADGRL1, ADGRL2, ADGRL3, ADGRL4, ADGRV1, AGER, ANOS1, ANTXR1, AXL, BCAM, CALR, CATSPER1, CD151, CD36, CD44, CD47, CD93, CELSR1, CELSR2, CELSR3, CLDN2, CNTFR, CNTN1
- COL13A1, COL18A1, COL1A1, COL1A2, COL2A1, CSPG4, DAG1, DDR1, DDR2, DSC1, DSC2, DSC3, DSG1, DSG2, DSG3, DSG4, EGFR, ENG, EPHB2, ERBB4, F2R, FBLN5, FBLN7, FERMT2, FGFR1, FN1, FREM1, FREM2, FREM3, FZD1, FZD10, FZD3, FZD4, FZD5, FZD6, FZD7, GP1BA, GP1BB, GP5, GP9, HSPG2, IBSP, ITGA1, ITGA10, ITGA11, ITGA2, ITGA2B, ITGA3, ITGA4, ITGA5
- ITGA6, ITGA7, ITGA8, ITGA9, ITGAD, ITGAE, ITGAL, ITGAM, ITGAV, ITGAX, ITGB1, ITGB1BP1, ITGB2, ITGB3, ITGB3BP, ITGB4, ITGB5, ITGB6, ITGB7, ITGB8, ITGBL1, KDR, LAIR1, LAMA1, LAMA2, LAMA3, LAMA4, LAMA5, LAMB1, LAMB2, LAMB3, LAMB4, LAMC1, LAMC2, LAMC3, LDLR, LIMS2, LINGO1, LPP, LPXN, LRP1, LRP2, LRP4, LRP5, LRP8, LYVE1, MAG, MERTK, MFAP4, MPL
- MUSK, NCAN, NEDD9, NID2, NOTCH1, NOTCH3, NT5E, OLFM4, PDGFRB, PEAK1, PHEX, PKP1, PKP2, PKP3, PKP4, PLAUR, PLSCR4, PTPRB, PTPRC, PTPRF, PTPRS, PVR, REG3A, RELN, ROR2, RPSA, SCARF1, SDC1, SDC2, SDC3, SDC4, SELP, SELPLG, SGCA, SGCB, SGCD, SGCE, SGCG, SGCZ, TEK, TGFBI, THBS1, THBS2, THBS3, THBS4, THY1, TINAG, TLR2, TLR3, TLR4
- TLR6, TMEM8B, TMPRSS6, TNC, TNFRSF10A, TNFRSF11B, TNN, TNR, TNXB, TSC1, TSHR, UMODL1, USH2A, VCAM1, VCAN, VLDLR, WNT1, WNT3A, ZYX

Category: matrix adhesion